Regulated operon: cotJABC-yesJK
Species: Bacillus subtilis 168
Database: DBTBS 4.1

Genes; Synonyms; Direction; Genome position; function, COG ID and conserved groups, where given
cotJA; +; 755907..756155; cotJA-BAC
cotJB; +; 756139..756402
cotJC; +; 756417..756986; COG3546P; cotJC-BAC
yesJ; yfxD; +; 757111..757653; COG2153R
yesK; +; 757676..757978
Operon evidence: Northern blotting (1.9 kb transcript)
Reference: Henriques AO, et al. (1995), Eichenberger P, et al. (2003), Yoshida K, et al. (2003)
Comments: Northern blotting experiment by Yoshida. Eichenberger proposes a cotJABC-yesJ transcript, Henriques a cotJABC transcript.
Binding factor
Regulation; Location; Absolute position; Binding seq.(cis-element); Experimental evidence
SigE; Promoter; -38:+6; 755839..755882; TTAGTCATAATCATGCCTCCTGCCTCATACCTATTAAGGTCATT
Henriques AO, et al. (1995): PE DB RG
SpoIIID; Positive; -48:-19; 755829..755858; AAGTCGTGTTTTAGTCATAATCATGCCTCC
Henriques AO, et al. (1995): DB RG
